UMP biosynthesis via de novo pathway in Pseudothermotoga lettingae (strain ATCC BAA-301 / DSM 14385 / NBRC 107922 / TMO) (Thermotoga lettingae)

Class: Pyrimidine metabolism

Sub-pathway: (S)-dihydroorotate from bicarbonate
Step 1 of 3: Carbamoyl phosphate synthase large chain, gene carB (Tlet_0370), UniProt A8F453, EC 6.3.4.16, 6.3.5.5
  hydrogencarbonate + L-glutamine + 2 ATP + H2O = carbamoyl phosphate + L-glutamate + 2 ADP + phosphate + 2 H(+) [RHEA:18633]
  hydrogencarbonate + NH4(+) + 2 ATP = carbamoyl phosphate + 2 ADP + phosphate + 2 H(+) [RHEA:18029]
  Cofactors: Mg(2+), Mn(2+)
  Function: Large subunit of the glutamine-dependent carbamoyl phosphate synthetase (CPSase). CPSase catalyzes the formation of carbamoyl phosphate from the ammonia moiety of glutamine, carbonate, and phosphate donated by ATP, constituting the first step of 2 biosynthetic pathways, one leading to arginine and/or urea and the other to pyrimidine nucleotides. The large subunit (synthetase) binds the substrates ammonia (free or transferred from glutamine from the small subunit), hydrogencarbonate and ATP and carries out an ATP-coupled ligase reaction, activating hydrogencarbonate by forming carboxy phosphate which reacts with ammonia to form carbamoyl phosphate.
  Evidence for the pathway: by sequence model
